guanosine deoxyribonucleotides de novo biosynthesis I

Organism: Homo sapiens
Source: HumanCyc (gene list; steps from MetaCyc)

Reactions in order:
1. GDP + a reduced thioredoxin => dGDP + an oxidized thioredoxin + H2O (EC 1.17.4.1; GDPREDUCT-RXN)
   enzyme: GDP reductase, encoded by RRM1 + RRM2; cofactors: binuclear non-heme iron cluster; located in cytosol
2. dGDP + ATP => dGTP + ADP (EC 2.7.4.6; DGDPKIN-RXN)
   enzyme: Putative nucleoside diphosphate kinase, encoded by O60361
   enzyme: Nucleoside diphosphate kinase 7, encoded by NME7
   enzyme: Nucleoside diphosphate kinase homolog 5, encoded by NME5
   enzyme: Nucleoside diphosphate kinase 3, encoded by NME3
   enzyme: nucleoside diphosphate kinase, encoded by NME4; located in mitochondrion; evidence: experimental, PMID 9098850. Note: Nucleotide diphosphate (NDP) kinases are ubiquitious hexameric enzymes that catalyze the exchange of γ phosphates between nucleoside di and triphosphates. They all have a conserved histidine residue that is transiently phosphorylated during the catalytic reaction [PMID 9099850]. These enzymes play a vital role in maintaining a balance in cellular nucleoside phosphates. NDP kinases are localized to different cellular compartments. This novel enzyme was discovered by screening a human gastric cDNA library. It was found to localize to the mitochondria where it is associated with the mitochondrial membrane [PMID 10799505]. It may play a role in maintaining nucleoside phosphates for proper mitchondrial function.
   enzyme: dGDP kinase, encoded by NME1 + NME2; evidence: experimental, PMID 9924799. Note: The eukaryotic nucleoside diphosphate kinase is a hexamer composed of any combination of nucleoside diphosphate kinase A and nucleoside diphosphate kinase B subunits (most prokaryotes have a tetrameric enzyme). The subunits are encoded by the HS00300 and HS04463 genes, respectively, both of which are located on chromosome 17 [PMID 1988104, 8406509, 7685630, 8270257]. The enzyme is expressed ubiquitously [PMID 11998956]. The enzyme is multifunctional, and catalyzes the following biochemical reactions [PMID 12009894]: (1) Phosphotransferring activity from mainly ATP to cognate NDPs generating nucleoside triphosphates (NTPs). (2) Autophosphorylation activity from ATP and GTP. (3) Protein kinase (phosphotransferring) activity phosphorylating proteins such as myelin basic protein. Both subunits have been cloned, expressed in E. coli, and purified to homogeneity [PMID 9488696]. nucleoside diphosphate kinase A has been crystallized [PMID 11835509]. While NDP kinase can function to provide NTPs as a housekeeping enzyme, it also has some other functions. NDK-A and -B were shown to be identical to the tumor suppressor proteins nm23-H1 and nm23-H2, respectively. The proteins have been demonstrated to be powerful metastasis suppressors [PMID 2509941, 7916650, 9513729, 11776896, 11319942, 11918081]. In addition, the proteins may play a role in signal transduction [PMID 12848342, 12848341]. The enzyme has been found as a key molecule in breast tumor angiogenesis [PMID 18851697]. Mutations in the genes were linked to several types of tumors [PMID 2015608, 11960382, 12452062, 12174914, 12405283, 12137595].
   enzyme: Nucleoside diphosphate kinase 6, encoded by NME6

Genes (11): RRM1, RRM2, O60361, NME7, NME5, NME3, NME4, NME1, NME2, NME6, RRM2B

Identifier: PWY-7226
Pathway class: Guanosine Deoxyribonucleotide De Novo Biosynthesis
Part of: superpathway of guanosine nucleotides de novo biosynthesis I; superpathway of purine nucleotides de novo biosynthesis I
Linked pathways: GDP -> guanosine ribonucleotides de novo biosynthesis
Expected taxonomic range: Eukaryota; Archaea; Bacteria
